Pathway figure: Complementary signaling pathways activated in human cancer cells
Paper: Regulation of G1 Cell Cycle Progression. David A. Foster, et al. Genes Cancer. 2010 Nov;1(11):1124-1131. PMC3092273, F1
Automatic matches of the figure's words to Homo sapiens gene names (unchecked): MTOR, IGF1, PTEN, PDK1, TSC2, TSC1, RHEB, PLD1, MYC

Caption: Complementary signaling pathways activated in human cancer cells. Two signaling pathways are shown that are commonly activated in cancer cells. It is proposed that activation of these 2 signaling pathways promotes progression through different regulatory points in G1 of the cell cycle. (A) The Ras pathway involves a kinase cascade whereby activated Ras proteins recruit and activate Raf, which then phosphorylates and activates MEK, which then phosphorylates and activates MAP kinase (MAPK). This leads to increased expression of cyclin D and passage through R. This pathway is ordinarily activated by growth factors that prevent G1 cell cycle exit to quiescence. (B) The mTOR pathway is complicated and has many inputs. The PI3K input involves the generation of PIP3 from PIP2, which recruits and activates PDK1, which then phosphorylates Akt at Thr308. Akt can then phosphorylate and suppress the GAP activity of TSC1/2. Suppression of TSC1/2 results in elevated activation of the GTPase Rheb, which then leads to a complex activation of mTORC1 via the activation of PLD1 and suppression of FKBP38 whereby elevated PLD activity generates the phosphatidic acid necessary for the formation of mTORC1 complex and FKBP38 dissociates from mTORC1. mTOR stimulates ribosomal subunit S6 kinase (S6K), which stimulates the translation of many transcripts including those for Myc. In addition, mTORC1 suppresses TGF-β signals in a manner that is poorly understood. Suppression of TGF-β signals leads to elevated cyclin E–CDK2 activity and subsequently higher levels of cyclin E. This pathway is also impacted by the AMPK, which, in combination with the tumor suppressor LKB1, activates TSC1/2 and suppresses mTOR under conditions where ATP levels are low and AMP levels are high. AMPK was also shown to phosphorylate Raptor, a protein associated with mTORC1, leading to the inactivation of mTORC1. Akt is also phosphorylated by mTORC2 at Ser473 in response to insulin and IGF1 in a PLD-dependent manner. Phosphorylation at this site has been correlated with altered substrate specificity and kinase activity for Akt. A common theme in this complex signaling network is that it is highly sensitive to the presence of nutrients needed for cell growth.
